BioModels MODEL0404023805: Nutsch2005_phototaxis_noncyc_attractant_dark (part 1 of 6)

Publication: PMID 17708428

A quantitative model of the switch cycle of an archaeal flagellar motor and its sensory control, Nutsch et al, Biophys. J. 2005 ( 16192281 ) and del Rosario et al, IET Syst. Biol. 2007 ( 17708428 ). This is the non-cyclic model for spontaneous simulations used in creating Figure 5C of del Rosario 2007. The value plotted in the figure is ks*A_43(t)/max(ks*A_43(t)), where ks is a model parameter. In the figure, the asymmetric model with 10% and 50% increase in parameter R_cw are compared with data for spontaneous, repellent and attractant stimuli.
There are 5 SBML models provided:
spontaneous simulations (all light parameters Iuv, Ibl and Ior are zero)
repellent dark (sensor via SRII but with Ibl = 0)
repellent light (sensor via SRII)
attractant dark (sensor via SRI but with Iuv=Ior=0)
attractant light (sensor via SRI)
The 5 SBML files are "symmetric" models since the parameters in the clockwise and counter-clockwise directions are equal. For the asymmetric simulations in Figure 5c, parameter R_cw must be increased 10% and 50%.
We provide the following Matlab code to plot figure 5c using the Systems Biology Toolbox:
---- begining of Matlab code
myodeoptions = odeset('AbsTol', 1e-10, 'RelTol', 1e-8);
dark1 = linspace(0, 2, 1000);
lighton = linspace(2, 2+0.02, 100);
dark2 = linspace(2+0.02, 60, 1000);
%for spontaneous, no need to separate since all dark
tspan = [dark1,lighton(2:end),dark2(2:end)];
sbmodspont = SBmodel('Nutsch2005_phototaxis_noncyc_spont.xml');
sbmodrepdark = SBmodel('Nutsch2005_phototaxis_noncyc_rep_dark.xml');
sbmodreplight = SBmodel('Nutsch2005_phototaxis_noncyc_rep_light.xml');
sbmodattdark = SBmodel('Nutsch2005_phototaxis_noncyc_att_dark.xml');
sbmodattlight = SBmodel('Nutsch2005_phototaxis_noncyc_att_light.xml');
R_cw_nominal = SBparameters(sbmodspont, 'R_cw');
R_cw_10inc = R_cw_nominal + 0.1*R_cw_nominal;
R_cw_50inc = R_cw_nominal + 0.5*R_cw_nominal;
sbmodspont10 = SBparameters(sbmodspont, 'R_cw', R_cw_10inc);
sbmodspont50 = SBparameters(sbmodspont, 'R_cw', R_cw_50inc);
clear sbmodspont
sbmodrepdark10 = SBparameters(sbmodrepdark, 'R_cw', R_cw_10inc);
sbmodreplight10 = SBparameters(sbmodreplight, 'R_cw', R_cw_10inc);
sbmodrepdark50 = SBparameters(sbmodrepdark, 'R_cw', R_cw_50inc);
sbmodreplight50 = SBparameters(sbmodreplight, 'R_cw', R_cw_50inc);
clear sbmodrepdark sbmodreplight
sbmodattdark10 = SBparameters(sbmodattdark, 'R_cw', R_cw_10inc);
sbmodattlight10 = SBparameters(sbmodattlight, 'R_cw', R_cw_10inc);
sbmodattdark50 = SBparameters(sbmodattdark, 'R_cw', R_cw_50inc);
sbmodattlight50 = SBparameters(sbmodattlight, 'R_cw', R_cw_50inc);
clear sbmodattdark sbmodattlight
%Asymmetric Spontaneous Simulations, 10% increase in parameter R_cw
sboutput_spont_Rcw10 = SBsimulate(sbmodspont10, 'ode15s', tspan, [], myodeoptions);
%Asymmetric Spontaneous Simulations, 50% increase in parameter R_cw
sboutput_spont_Rcw50 = SBsimulate(sbmodspont50, 'ode15s', tspan, [], myodeoptions);
%Asymmetric Repellent Simulations, 10% increase in parameter R_cw
sboutput_rep_dark1_Rcw10 = SBsimulate(sbmodrepdark10, 'ode15s', dark1, [], myodeoptions);
initcondafterdark1 = sboutput_rep_dark1_Rcw10.statevalues(end,:);
sboutput_rep_light_Rcw10 = SBsimulate(sbmodreplight10, 'ode15s', lighton, initcondafterdark1, myodeoptions);
initcondafterlight = sboutput_rep_light_Rcw10.statevalues(end,:);
sboutput_rep_dark2_Rcw10 = SBsimulate(sbmodrepdark10, 'ode15s', dark2, initcondafterlight, myodeoptions);
%Asymmetric Repellent Simulations, 50% increase in parmaeter R_cw
sboutput_rep_dark1_Rcw50 = SBsimulate(sbmodrepdark50, 'ode15s', dark1, [], myodeoptions);
initcondafterdark1 = sboutput_rep_dark1_Rcw50.statevalues(end,:);
sboutput_rep_light_Rcw50 = SBsimulate(sbmodreplight50, 'ode15s', lighton, initcondafterdark1, myodeoptions);
initcondafterlight = sboutput_rep_light_Rcw50.statevalues(end,:);
sboutput_rep_dark2_Rcw50 = SBsimulate(sbmodrepdark50, 'ode15s', dark2, initcondafterlight, myodeoptions);
%Asymmetric Attractant Simulations, 10% increase in parameter R_cw
sboutput_att_dark1_Rcw10 = SBsimulate(sbmodattdark10, 'ode15s', dark1, [], myodeoptions);
initcondafterdark1 = sboutput_att_dark1_Rcw10.statevalues(end,:);
sboutput_att_light_Rcw10 = SBsimulate(sbmodattlight10, 'ode15s', lighton, initcondafterdark1, myodeoptions);
initcondafterlight = sboutput_att_light_Rcw10.statevalues(end,:);
sboutput_att_dark2_Rcw10 = SBsimulate(sbmodattdark10, 'ode15s', dark2, initcondafterlight, myodeoptions);
%Asymmetric Attractant Simulations, 50% increase in parameter R_cw
sboutput_att_dark1_Rcw50 = SBsimulate(sbmodattdark50, 'ode15s', dark1, [], myodeoptions);
initcondafterdark1 = sboutput_att_dark1_Rcw50.statevalues(end,:);
sboutput_att_light_Rcw50 = SBsimulate(sbmodattlight50, 'ode15s', lighton, initcondafterdark1, myodeoptions);
initcondafterlight = sboutput_att_light_Rcw50.statevalues(end,:);
sboutput_att_dark2_Rcw50 = SBsimulate(sbmodattdark50, 'ode15s', dark2, initcondafterlight, myodeoptions);
A44cwindex = stateindexSB(sbmodspont10, 'A_cw43');
A44ccwindex = stateindexSB(sbmodspont10, 'A_ccw43');
ks_cw = SBparameters(sbmodspont10, 'ks_cw');
ks_cc = SBparameters(sbmodspont10, 'ks_cc');
yfig5cspontRcw10 = (sboutput_spont_Rcw10.statevalues(:, A44cwindex)*ks_cw + sboutput_spont_Rcw10.statevalues(:, A44ccwindex)*ks_cc) / ...
max(sboutput_spont_Rcw10.statevalues(:, A44cwindex)*ks_cw + sboutput_spont_Rcw10.statevalues(:, A44ccwindex)*ks_cc);
yfig5cspontRcw50 = (sboutput_spont_Rcw50.statevalues(:, A44cwindex)*ks_cw + sboutput_spont_Rcw50.statevalues(:, A44ccwindex)*ks_cc) / ...
max(sboutput_spont_Rcw50.statevalues(:, A44cwindex)*ks_cw + sboutput_spont_Rcw50.statevalues(:, A44ccwindex)*ks_cc);
A44cwindex = stateindexSB(sbmodrepdark10, 'A_cw43');
A44ccwindex = stateindexSB(sbmodrepdark10, 'A_ccw43');
ks_cw = SBparameters(sbmodrepdark10, 'ks_cw');
ks_cc = SBparameters(sbmodrepdark10, 'ks_cc');
tfig5crepRcw10 = [sboutput_rep_dark1_Rcw10.time(:)', sboutput_rep_light_Rcw10.time(:)', sboutput_rep_dark2_Rcw10.time(:)'];
A44cwrepRcw10 = [sboutput_rep_dark1_Rcw10.statevalues(:, A44cwindex);
sboutput_rep_light_Rcw10.statevalues(:, A44cwindex);
sboutput_rep_dark2_Rcw10.statevalues(:, A44cwindex)];
A44ccwrepRcw10 = [sboutput_rep_dark1_Rcw10.statevalues(:, A44ccwindex);
sboutput_rep_light_Rcw10.statevalues(:, A44ccwindex);
sboutput_rep_dark2_Rcw10.statevalues(:, A44ccwindex)];
yfig5crepRcw10 = (A44cwrepRcw10*ks_cw + A44ccwrepRcw10*ks_cc) / ...
max(A44cwrepRcw10*ks_cw + A44ccwrepRcw10*ks_cc);
tfig5crepRcw50 = [sboutput_rep_dark1_Rcw50.time(:)', sboutput_rep_light_Rcw50.time(:)', sboutput_rep_dark2_Rcw50.time(:)'];
A44cwrepRcw50 = [sboutput_rep_dark1_Rcw50.statevalues(:, A44cwindex);
sboutput_rep_light_Rcw50.statevalues(:, A44cwindex);
sboutput_rep_dark2_Rcw50.statevalues(:, A44cwindex)];
A44ccwrepRcw50 = [sboutput_rep_dark1_Rcw50.statevalues(:, A44ccwindex);
sboutput_rep_light_Rcw50.statevalues(:, A44ccwindex);
sboutput_rep_dark2_Rcw50.statevalues(:, A44ccwindex)];
yfig5crepRcw50 = (A44cwrepRcw50*ks_cw + A44ccwrepRcw50*ks_cc) / ...
max(A44cwrepRcw50*ks_cw + A44ccwrepRcw50*ks_cc);
A44cwindex = stateindexSB(sbmodattdark10, 'A_cw43');
A44ccwindex = stateindexSB(sbmodattdark10, 'A_ccw43');
ks_cw = SBparameters(sbmodattdark10, 'ks_cw');
ks_cc = SBparameters(sbmodattdark10, 'ks_cc');
tfig5cattRcw10 = [sboutput_att_dark1_Rcw10.time(:)', sboutput_att_light_Rcw10.time(:)', sboutput_att_dark2_Rcw10.time(:)'];
A44cwattRcw10 = [sboutput_att_dark1_Rcw10.statevalues(:, A44cwindex);
sboutput_att_light_Rcw10.statevalues(:, A44cwindex);
sboutput_att_dark2_Rcw10.statevalues(:, A44cwindex)];
A44ccwattRcw10 = [sboutput_att_dark1_Rcw10.statevalues(:, A44ccwindex);
sboutput_att_light_Rcw10.statevalues(:, A44ccwindex);
sboutput_att_dark2_Rcw10.statevalues(:, A44ccwindex)];
yfig5cattRcw10 = (A44cwattRcw10*ks_cw + A44ccwattRcw10*ks_cc) / ...
max(A44cwattRcw10*ks_cw + A44ccwattRcw10*ks_cc);
tfig5cattRcw50 = [sboutput_att_dark1_Rcw50.time(:)', sboutput_att_light_Rcw50.time(:)', sboutput_att_dark2_Rcw50.time(:)'];
A44cwattRcw50 = [sboutput_att_dark1_Rcw50.statevalues(:, A44cwindex);
sboutput_att_light_Rcw50.statevalues(:, A44cwindex);
sboutput_att_dark2_Rcw50.statevalues(:, A44cwindex)];
A44ccwattRcw50 = [sboutput_att_dark1_Rcw50.statevalues(:, A44ccwindex);
sboutput_att_light_Rcw50.statevalues(:, A44ccwindex);
sboutput_att_dark2_Rcw50.statevalues(:, A44ccwindex)];
yfig5cattRcw50 = (A44cwattRcw50*ks_cw + A44ccwattRcw50*ks_cc) / ...
max(A44cwattRcw50*ks_cw + A44ccwattRcw50*ks_cc);
figure
plot(tfig5crepRcw10, yfig5crepRcw10, 'y', 'linewidth', 2)
hold on
plot(tfig5crepRcw50, yfig5crepRcw50, 'k')
legend('R_{cw} increased 10%', 'R_{cw} increased 50%')
plot(sboutput_spont_Rcw10.time, yfig5cspontRcw10, 'y', 'linewidth', 2)
plot(sboutput_spont_Rcw50.time, yfig5cspontRcw50, 'k')
plot(tfig5cattRcw10, yfig5cattRcw10, 'y', 'linewidth', 2)
plot(tfig5cattRcw50, yfig5cattRcw50, 'k')
grid on
myaxis = axis; axis([0 60 0 1.2])
text(1, 1.1, 'repellent'); text(10, 1.1, 'spontaneous'); text(25, 1.1, 'attractant')
xlabel('time, s'); y

Compartments: cell (size 1)

Species
- R_cw0: initial 0
- R_ccw0: initial 0
- R_cw1: initial 0
- R_ccw1: initial 0
- R_cw2: initial 0
- R_ccw2: initial 0
- R_cw3: initial 0
- R_ccw3: initial 0
- R_cw4: initial 0
- R_ccw4: initial 0
- R_cw5: initial 0
- R_ccw5: initial 0
- R_cw6: initial 0
- R_ccw6: initial 0
- R_cw7: initial 0
- R_ccw7: initial 0
- R_cw8: initial 0
- R_ccw8: initial 0
- R_cw9: initial 0
- R_ccw9: initial 0
- R_cw10: initial 0
- R_ccw10: initial 0
- R_cw11: initial 0
- R_ccw11: initial 0
- R_cw12: initial 0
- R_ccw12: initial 0
- R_cw13: initial 0
- R_ccw13: initial 0
- R_cw14: initial 0
- R_ccw14: initial 0
- R_cw15: initial 0
- R_ccw15: initial 0
- R_cw16: initial 0
- R_ccw16: initial 0
- R_cw17: initial 0
- R_ccw17: initial 0
- R_cw18: initial 0
- R_ccw18: initial 0
- R_cw19: initial 0
- R_ccw19: initial 0
- R_cw20: initial 0
- R_ccw20: initial 0
- R_cw21: initial 0
- R_ccw21: initial 0
- R_cw22: initial 0
- R_ccw22: initial 0
- R_cw23: initial 0
- R_ccw23: initial 0
- R_cw24: initial 0
- R_ccw24: initial 0
- R_cw25: initial 0
- R_ccw25: initial 0
- R_cw26: initial 0
- R_ccw26: initial 0
- R_cw27: initial 0
- R_ccw27: initial 0
- R_cw28: initial 0
- R_ccw28: initial 0
- R_cw29: initial 0
- R_ccw29: initial 0
- R_cw30: initial 0
- R_ccw30: initial 0
- R_cw31: initial 0
- R_ccw31: initial 0
- R_cw32: initial 0
- R_ccw32: initial 0
- R_cw33: initial 0
- R_ccw33: initial 0
- R_cw34: initial 0
- R_ccw34: initial 0
- R_cw35: initial 0
- R_ccw35: initial 0
- R_cw36: initial 0
- R_ccw36: initial 0
- R_cw37: initial 0
- R_ccw37: initial 0
- R_cw38: initial 0
- R_ccw38: initial 0
- R_cw39: initial 0
- R_ccw39: initial 0
- R_cw40: initial 0
- R_ccw40: initial 0
- R_cw41: initial 0
- R_ccw41: initial 0
- R_cw42: initial 0
- R_ccw42: initial 0
- R_cw43: initial 0
- R_ccw43: initial 0
- R_cw44: initial 0
- R_ccw44: initial 0
- C_cw0: initial 0
- C_ccw0: initial 0
- C_cw1: initial 0
- C_ccw1: initial 0
- C_cw2: initial 0
- C_ccw2: initial 0
- C_cw3: initial 0
- C_ccw3: initial 0
- C_cw4: initial 0
- C_ccw4: initial 0
- C_cw5: initial 0
- C_ccw5: initial 0
- C_cw6: initial 0
- C_ccw6: initial 0
- C_cw7: initial 0
- C_ccw7: initial 0
- C_cw8: initial 0
- C_ccw8: initial 0
- C_cw9: initial 0
- C_ccw9: initial 0
- C_cw10: initial 0
- C_ccw10: initial 0
- C_cw11: initial 0
- C_ccw11: initial 0
- C_cw12: initial 0
- C_ccw12: initial 0
- C_cw13: initial 0
- C_ccw13: initial 0
- C_cw14: initial 0
- C_ccw14: initial 0
- C_cw15: initial 0
- C_ccw15: initial 0
- C_cw16: initial 0
- C_ccw16: initial 0
- C_cw17: initial 0
- C_ccw17: initial 0
- C_cw18: initial 0
- C_ccw18: initial 0
- C_cw19: initial 0
- C_ccw19: initial 0
- C_cw20: initial 0
- C_ccw20: initial 0
- C_cw21: initial 0
- C_ccw21: initial 0
- C_cw22: initial 0
- C_ccw22: initial 0
- C_cw23: initial 0
- C_ccw23: initial 0
- C_cw24: initial 0
- C_ccw24: initial 0
- C_cw25: initial 0
- C_ccw25: initial 0
- C_cw26: initial 0
- C_ccw26: initial 0
- C_cw27: initial 0
- C_ccw27: initial 0
- C_cw28: initial 0
- C_ccw28: initial 0
- C_cw29: initial 0
- C_ccw29: initial 0
- C_cw30: initial 0
- C_ccw30: initial 0
- C_cw31: initial 0
- C_ccw31: initial 0
- C_cw32: initial 0
- C_ccw32: initial 0
- C_cw33: initial 0
- C_ccw33: initial 0
- C_cw34: initial 0
- C_ccw34: initial 0
- C_cw35: initial 0
- C_ccw35: initial 0
- C_cw36: initial 0
- C_ccw36: initial 0
- C_cw37: initial 0
- C_ccw37: initial 0
- C_cw38: initial 0
- C_ccw38: initial 0
- C_cw39: initial 0
- C_ccw39: initial 0
- C_cw40: initial 0
- C_ccw40: initial 0
- C_cw41: initial 0
- C_ccw41: initial 0
- C_cw42: initial 0
- C_ccw42: initial 0
- C_cw43: initial 0
- C_ccw43: initial 0
- C_cw44: initial 0
- C_ccw44: initial 0
- A_cw0: initial 0
- A_ccw0: initial 0
- A_cw1: initial 0
- A_ccw1: initial 0
- A_cw2: initial 0
- A_ccw2: initial 0
- A_cw3: initial 0
- A_ccw3: initial 0
- A_cw4: initial 0
- A_ccw4: initial 0
- A_cw5: initial 0
- A_ccw5: initial 0
- A_cw6: initial 0
- A_ccw6: initial 0
- A_cw7: initial 0
- A_ccw7: initial 0
- A_cw8: initial 0
- A_ccw8: initial 0
- A_cw9: initial 0
- A_ccw9: initial 0
- A_cw10: initial 0
- A_ccw10: initial 0
- A_cw11: initial 0
- A_ccw11: initial 0
- A_cw12: initial 0
- A_ccw12: initial 0
- A_cw13: initial 0
- A_ccw13: initial 0
- A_cw14: initial 0
- A_ccw14: initial 0
- A_cw15: initial 0
- A_ccw15: initial 0
- A_cw16: initial 0
- A_ccw16: initial 0
- A_cw17: initial 0
- A_ccw17: initial 0
- A_cw18: initial 0
- A_ccw18: initial 0
- A_cw19: initial 0
- A_ccw19: initial 0
- A_cw20: initial 0
- A_ccw20: initial 0
- A_cw21: initial 0
- A_ccw21: initial 0
- A_cw22: initial 0
- A_ccw22: initial 0
- A_cw23: initial 0
- A_ccw23: initial 0
- A_cw24: initial 0
- A_ccw24: initial 0
- A_cw25: initial 0
- A_ccw25: initial 0
- A_cw26: initial 0
- A_ccw26: initial 0
- A_cw27: initial 0
- A_ccw27: initial 0
- A_cw28: initial 0
- A_ccw28: initial 0
- A_cw29: initial 0
- A_ccw29: initial 0
- A_cw30: initial 0
- A_ccw30: initial 0
- A_cw31: initial 0
- A_ccw31: initial 0
- A_cw32: initial 0
- A_ccw32: initial 0
- A_cw33: initial 0
- A_ccw33: initial 0
- A_cw34: initial 0
- A_ccw34: initial 0
- A_cw35: initial 0
- A_ccw35: initial 0
- A_cw36: initial 0
- A_ccw36: initial 0
- A_cw37: initial 0
- A_ccw37: initial 0
- A_cw38: initial 0
- A_ccw38: initial 0
- A_cw39: initial 0
- A_ccw39: initial 0
- A_cw40: initial 0
- A_ccw40: initial 0
- A_cw41: initial 0
- A_ccw41: initial 0
- A_cw42: initial 0
- A_ccw42: initial 0
- A_cw43: initial 0
- A_ccw43: initial 0
- A_cw44: initial 0
- A_ccw44: initial 0
- E_cw0: initial 4.30142e-32
- E_ccw0: initial 4.34489e-34
- E_cw1: initial 1.31626e-29
- E_ccw1: initial 1.32956e-31
- E_cw2: initial 1.96913e-27
- E_ccw2: initial 1.98903e-29
- E_cw3: initial 1.91922e-25
- E_ccw3: initial 1.93861e-27
- E_cw4: initial 1.37026e-23
- E_ccw4: initial 1.38411e-25
- E_cw5: initial 7.63994e-22
- E_ccw5: initial 7.71715e-24
- E_cw6: initial 3.46299e-20
- E_ccw6: initial 3.49799e-22
- E_cw7: initial 1.31174e-18
- E_ccw7: initial 1.32499e-20
- E_cw8: initial 4.23583e-17
- E_ccw8: initial 4.27864e-19
- E_cw9: initial 1.18375e-15
- E_ccw9: initial 1.19572e-17
- E_cw10: initial 2.89646e-14
- E_ccw10: initial 2.92574e-16
- E_cw11: initial 6.25924e-13
- E_ccw11: initial 6.32251e-15
- E_cw12: initial 1.19732e-11
- E_ccw12: initial 1.20942e-13
- E_cw13: initial 1.99128e-10
- E_ccw13: initial 2.01141e-12
- E_cw14: initial 2.72667e-09
- E_ccw14: initial 2.75423e-11
- E_cw15: initial 2.85113e-08
- E_ccw15: initial 2.87995e-10
- E_cw16: initial 2.16147e-07
- E_ccw16: initial 2.18332e-09
- E_cw17: initial 1.18346e-06
- E_ccw17: initial 1.19542e-08
- E_cw18: initial 4.85264e-06
- E_ccw18: initial 4.90169e-08
- E_cw19: initial 1.57582e-05
- E_ccw19: initial 1.59175e-07
- E_cw20: initial 4.29808e-05
- E_ccw20: initial 4.34151e-07
- E_cw21: initial 0.000103804
- E_ccw21: initial 1.04853e-06
- E_cw22: initial 0.000231803
- E_ccw22: initial 2.34145e-06
- E_cw23: initial 0.000494512
- E_ccw23: initial 4.99509e-06
- E_cw24: initial 0.00103035
- E_ccw24: initial 1.04076e-05
- E_cw25: initial 0.00212192
- E_ccw25: initial 2.14335e-05
- E_cw26: initial 0.00432835
- E_ccw26: initial 4.37207e-05
- E_cw27: initial 0.00867911
- E_ccw27: initial 8.76678e-05
- E_cw28: initial 0.0168207
- E_ccw28: initial 0.000169906
- E_cw29: initial 0.0307198
- E_ccw29: initial 0.0003103
- E_cw30: initial 0.0511639
- E_ccw30: initial 0.000516807
- E_cw31: initial 0.0746672
- E_ccw31: initial 0.000754214
- E_cw32: initial 0.0909837
- E_ccw32: initial 0.000919027
- E_cw33: initial 0.087278
- E_ccw33: initial 0.000881596
- E_cw34: initial 0.087278
- E_ccw34: initial 0.000881596
- E_cw35: initial 0.0290482
- E_ccw35: initial 0.000293416
- E_cw36: initial 0.00846563
- E_ccw36: initial 8.55114e-05
- E_cw37: initial 0.00139407
- E_ccw37: initial 1.40816e-05
- E_cw38: initial 0.000120657
- E_ccw38: initial 1.21875e-06
- E_cw39: initial 5.1751e-06
- E_ccw39: initial 5.22738e-08
- E_cw40: initial 1.04487e-07
- E_ccw40: initial 1.05543e-09
- E_cw41: initial 9.40837e-10
- E_ccw41: initial 9.50341e-12
- E_cw42: initial 3.51746e-12
- E_ccw42: initial 3.55299e-14
- E_cw43: initial 4.85676e-15
- E_ccw43: initial 4.90582e-17
- E_cw44: initial 2.04128e-18
- E_ccw44: initial 2.06188e-20
- Start_cw: initial 0.01
- Start_ccw: initial 0.99
- Stop_cw: initial 0
- Stop_ccw: initial 0
- SRI587: initial 0.0382
- SRI373: initial 0.2567
- SRI510: initial 0.7052
- M1: initial 0.73
- M0: initial 0.27
- CheYP_cw: initial 0
- CheYP_ccw: initial 0
- CheBP: initial 0
- meanAct: initial 0
- Csum_cw: initial 0
- Csum_ccw: initial 0
- Esum_cw: initial 1
- Esum_ccw: initial 1

Reactions
1. R_cw0ass: R_cw0 => R_cw1
   modifier: CheYP_cw (raises the rate)
   rate = CheYP_cw * R_cw0 * (44 - 0) * kassR_cw
   with kassR_cw = 0.5341
2. R_ccw0ass: R_ccw0 => R_ccw1
   modifier: CheYP_ccw (raises the rate)
   rate = CheYP_ccw * R_ccw0 * (44 - 0) * kassR_cc
   with kassR_cc = 0.5341
3. R_cw1ass: R_cw1 => R_cw2
   modifier: CheYP_cw (raises the rate)
   rate = CheYP_cw * R_cw1 * (44 - 1) * kassR_cw
   with kassR_cw = 0.5341
4. R_ccw1ass: R_ccw1 => R_ccw2
   modifier: CheYP_ccw (raises the rate)
   rate = CheYP_ccw * R_ccw1 * (44 - 1) * kassR_cc
   with kassR_cc = 0.5341
5. R_cw2ass: R_cw2 => R_cw3
   modifier: CheYP_cw (raises the rate)
   rate = CheYP_cw * R_cw2 * (44 - 2) * kassR_cw
   with kassR_cw = 0.5341
6. R_ccw2ass: R_ccw2 => R_ccw3
   modifier: CheYP_ccw (raises the rate)
   rate = CheYP_ccw * R_ccw2 * (44 - 2) * kassR_cc
   with kassR_cc = 0.5341
7. R_cw3ass: R_cw3 => R_cw4
   modifier: CheYP_cw (raises the rate)
   rate = CheYP_cw * R_cw3 * (44 - 3) * kassR_cw
   with kassR_cw = 0.5341
8. R_ccw3ass: R_ccw3 => R_ccw4
   modifier: CheYP_ccw (raises the rate)
   rate = CheYP_ccw * R_ccw3 * (44 - 3) * kassR_cc
   with kassR_cc = 0.5341
9. R_cw4ass: R_cw4 => R_cw5
   modifier: CheYP_cw (raises the rate)
   rate = CheYP_cw * R_cw4 * (44 - 4) * kassR_cw
   with kassR_cw = 0.5341
10. R_ccw4ass: R_ccw4 => R_ccw5
   modifier: CheYP_ccw (raises the rate)
   rate = CheYP_ccw * R_ccw4 * (44 - 4) * kassR_cc
   with kassR_cc = 0.5341
11. R_cw5ass: R_cw5 => R_cw6
   modifier: CheYP_cw (raises the rate)
   rate = CheYP_cw * R_cw5 * (44 - 5) * kassR_cw
   with kassR_cw = 0.5341
12. R_ccw5ass: R_ccw5 => R_ccw6
   modifier: CheYP_ccw (raises the rate)
   rate = CheYP_ccw * R_ccw5 * (44 - 5) * kassR_cc
   with kassR_cc = 0.5341
13. R_cw6ass: R_cw6 => R_cw7
   modifier: CheYP_cw (raises the rate)
   rate = CheYP_cw * R_cw6 * (44 - 6) * kassR_cw
   with kassR_cw = 0.5341
14. R_ccw6ass: R_ccw6 => R_ccw7
   modifier: CheYP_ccw (raises the rate)
   rate = CheYP_ccw * R_ccw6 * (44 - 6) * kassR_cc
   with kassR_cc = 0.5341
15. R_cw7ass: R_cw7 => R_cw8
   modifier: CheYP_cw (raises the rate)
   rate = CheYP_cw * R_cw7 * (44 - 7) * kassR_cw
   with kassR_cw = 0.5341
16. R_ccw7ass: R_ccw7 => R_ccw8
   modifier: CheYP_ccw (raises the rate)
   rate = CheYP_ccw * R_ccw7 * (44 - 7) * kassR_cc
   with kassR_cc = 0.5341
17. R_cw8ass: R_cw8 => R_cw9
   modifier: CheYP_cw (raises the rate)
   rate = CheYP_cw * R_cw8 * (44 - 8) * kassR_cw
   with kassR_cw = 0.5341
18. R_ccw8ass: R_ccw8 => R_ccw9
   modifier: CheYP_ccw (raises the rate)
   rate = CheYP_ccw * R_ccw8 * (44 - 8) * kassR_cc
   with kassR_cc = 0.5341
19. R_cw9ass: R_cw9 => R_cw10
   modifier: CheYP_cw (raises the rate)
   rate = CheYP_cw * R_cw9 * (44 - 9) * kassR_cw
   with kassR_cw = 0.5341
20. R_ccw9ass: R_ccw9 => R_ccw10
   modifier: CheYP_ccw (raises the rate)
   rate = CheYP_ccw * R_ccw9 * (44 - 9) * kassR_cc
   with kassR_cc = 0.5341
21. R_cw10ass: R_cw10 => R_cw11
   modifier: CheYP_cw (raises the rate)
   rate = CheYP_cw * R_cw10 * (44 - 10) * kassR_cw
   with kassR_cw = 0.5341
22. R_ccw10ass: R_ccw10 => R_ccw11
   modifier: CheYP_ccw (raises the rate)
   rate = CheYP_ccw * R_ccw10 * (44 - 10) * kassR_cc
   with kassR_cc = 0.5341
23. R_cw11ass: R_cw11 => R_cw12
   modifier: CheYP_cw (raises the rate)
   rate = CheYP_cw * R_cw11 * (44 - 11) * kassR_cw
   with kassR_cw = 0.5341
24. R_ccw11ass: R_ccw11 => R_ccw12
   modifier: CheYP_ccw (raises the rate)
   rate = CheYP_ccw * R_ccw11 * (44 - 11) * kassR_cc
   with kassR_cc = 0.5341
25. R_cw12ass: R_cw12 => R_cw13
   modifier: CheYP_cw (raises the rate)
   rate = CheYP_cw * R_cw12 * (44 - 12) * kassR_cw
   with kassR_cw = 0.5341
26. R_ccw12ass: R_ccw12 => R_ccw13
   modifier: CheYP_ccw (raises the rate)
   rate = CheYP_ccw * R_ccw12 * (44 - 12) * kassR_cc
   with kassR_cc = 0.5341
27. R_cw13ass: R_cw13 => R_cw14
   modifier: CheYP_cw (raises the rate)
   rate = CheYP_cw * R_cw13 * (44 - 13) * kassR_cw
   with kassR_cw = 0.5341
28. R_ccw13ass: R_ccw13 => R_ccw14
   modifier: CheYP_ccw (raises the rate)
   rate = CheYP_ccw * R_ccw13 * (44 - 13) * kassR_cc
   with kassR_cc = 0.5341
29. R_cw14ass: R_cw14 => R_cw15
   modifier: CheYP_cw (raises the rate)
   rate = CheYP_cw * R_cw14 * (44 - 14) * kassR_cw
   with kassR_cw = 0.5341
30. R_ccw14ass: R_ccw14 => R_ccw15
   modifier: CheYP_ccw (raises the rate)
   rate = CheYP_ccw * R_ccw14 * (44 - 14) * kassR_cc
   with kassR_cc = 0.5341
31. R_cw15ass: R_cw15 => R_cw16
   modifier: CheYP_cw (raises the rate)
   rate = CheYP_cw * R_cw15 * (44 - 15) * kassR_cw
   with kassR_cw = 0.5341
32. R_ccw15ass: R_ccw15 => R_ccw16
   modifier: CheYP_ccw (raises the rate)
   rate = CheYP_ccw * R_ccw15 * (44 - 15) * kassR_cc
   with kassR_cc = 0.5341
33. R_cw16ass: R_cw16 => R_cw17
   modifier: CheYP_cw (raises the rate)
   rate = CheYP_cw * R_cw16 * (44 - 16) * kassR_cw
   with kassR_cw = 0.5341
34. R_ccw16ass: R_ccw16 => R_ccw17
   modifier: CheYP_ccw (raises the rate)
   rate = CheYP_ccw * R_ccw16 * (44 - 16) * kassR_cc
   with kassR_cc = 0.5341
35. R_cw17ass: R_cw17 => R_cw18
   modifier: CheYP_cw (raises the rate)
   rate = CheYP_cw * R_cw17 * (44 - 17) * kassR_cw
   with kassR_cw = 0.5341
36. R_ccw17ass: R_ccw17 => R_ccw18
   modifier: CheYP_ccw (raises the rate)
   rate = CheYP_ccw * R_ccw17 * (44 - 17) * kassR_cc
   with kassR_cc = 0.5341
37. R_cw18ass: R_cw18 => R_cw19
   modifier: CheYP_cw (raises the rate)
   rate = CheYP_cw * R_cw18 * (44 - 18) * kassR_cw
   with kassR_cw = 0.5341
38. R_ccw18ass: R_ccw18 => R_ccw19
   modifier: CheYP_ccw (raises the rate)
   rate = CheYP_ccw * R_ccw18 * (44 - 18) * kassR_cc
   with kassR_cc = 0.5341
39. R_cw19ass: R_cw19 => R_cw20
   modifier: CheYP_cw (raises the rate)
   rate = CheYP_cw * R_cw19 * (44 - 19) * kassR_cw
   with kassR_cw = 0.5341
40. R_ccw19ass: R_ccw19 => R_ccw20
   modifier: CheYP_ccw (raises the rate)
   rate = CheYP_ccw * R_ccw19 * (44 - 19) * kassR_cc
   with kassR_cc = 0.5341
41. R_cw20ass: R_cw20 => R_cw21
   modifier: CheYP_cw (raises the rate)
   rate = CheYP_cw * R_cw20 * (44 - 20) * kassR_cw
   with kassR_cw = 0.5341
42. R_ccw20ass: R_ccw20 => R_ccw21
   modifier: CheYP_ccw (raises the rate)
   rate = CheYP_ccw * R_ccw20 * (44 - 20) * kassR_cc
   with kassR_cc = 0.5341
43. R_cw21ass: R_cw21 => R_cw22
   modifier: CheYP_cw (raises the rate)
   rate = CheYP_cw * R_cw21 * (44 - 21) * kassR_cw
   with kassR_cw = 0.5341
44. R_ccw21ass: R_ccw21 => R_ccw22
   modifier: CheYP_ccw (raises the rate)
   rate = CheYP_ccw * R_ccw21 * (44 - 21) * kassR_cc
   with kassR_cc = 0.5341
45. R_cw22ass: R_cw22 => R_cw23
   modifier: CheYP_cw (raises the rate)
   rate = CheYP_cw * R_cw22 * (44 - 22) * kassR_cw
   with kassR_cw = 0.5341
46. R_ccw22ass: R_ccw22 => R_ccw23
   modifier: CheYP_ccw (raises the rate)
   rate = CheYP_ccw * R_ccw22 * (44 - 22) * kassR_cc
   with kassR_cc = 0.5341
47. R_cw23ass: R_cw23 => R_cw24
   modifier: CheYP_cw (raises the rate)
   rate = CheYP_cw * R_cw23 * (44 - 23) * kassR_cw
   with kassR_cw = 0.5341
48. R_ccw23ass: R_ccw23 => R_ccw24
   modifier: CheYP_ccw (raises the rate)
   rate = CheYP_ccw * R_ccw23 * (44 - 23) * kassR_cc
   with kassR_cc = 0.5341
49. R_cw24ass: R_cw24 => R_cw25
   modifier: CheYP_cw (raises the rate)
   rate = CheYP_cw * R_cw24 * (44 - 24) * kassR_cw
   with kassR_cw = 0.5341
50. R_ccw24ass: R_ccw24 => R_ccw25
   modifier: CheYP_ccw (raises the rate)
   rate = CheYP_ccw * R_ccw24 * (44 - 24) * kassR_cc
   with kassR_cc = 0.5341
51. R_cw25ass: R_cw25 => R_cw26
   modifier: CheYP_cw (raises the rate)
   rate = CheYP_cw * R_cw25 * (44 - 25) * kassR_cw
   with kassR_cw = 0.5341
52. R_ccw25ass: R_ccw25 => R_ccw26
   modifier: CheYP_ccw (raises the rate)
   rate = CheYP_ccw * R_ccw25 * (44 - 25) * kassR_cc
   with kassR_cc = 0.5341
53. R_cw26ass: R_cw26 => R_cw27
   modifier: CheYP_cw (raises the rate)
   rate = CheYP_cw * R_cw26 * (44 - 26) * kassR_cw
   with kassR_cw = 0.5341
54. R_ccw26ass: R_ccw26 => R_ccw27
   modifier: CheYP_ccw (raises the rate)
   rate = CheYP_ccw * R_ccw26 * (44 - 26) * kassR_cc
   with kassR_cc = 0.5341
55. R_cw27ass: R_cw27 => R_cw28
   modifier: CheYP_cw (raises the rate)
   rate = CheYP_cw * R_cw27 * (44 - 27) * kassR_cw
   with kassR_cw = 0.5341
56. R_ccw27ass: R_ccw27 => R_ccw28
   modifier: CheYP_ccw (raises the rate)
   rate = CheYP_ccw * R_ccw27 * (44 - 27) * kassR_cc
   with kassR_cc = 0.5341
57. R_cw28ass: R_cw28 => R_cw29
   modifier: CheYP_cw (raises the rate)
   rate = CheYP_cw * R_cw28 * (44 - 28) * kassR_cw
   with kassR_cw = 0.5341
58. R_ccw28ass: R_ccw28 => R_ccw29
   modifier: CheYP_ccw (raises the rate)
   rate = CheYP_ccw * R_ccw28 * (44 - 28) * kassR_cc
   with kassR_cc = 0.5341
59. R_cw29ass: R_cw29 => R_cw30
   modifier: CheYP_cw (raises the rate)
   rate = CheYP_cw * R_cw29 * (44 - 29) * kassR_cw
   with kassR_cw = 0.5341
60. R_ccw29ass: R_ccw29 => R_ccw30
   modifier: CheYP_ccw (raises the rate)
   rate = CheYP_ccw * R_ccw29 * (44 - 29) * kassR_cc
   with kassR_cc = 0.5341
61. R_cw30ass: R_cw30 => R_cw31
   modifier: CheYP_cw (raises the rate)
   rate = CheYP_cw * R_cw30 * (44 - 30) * kassR_cw
   with kassR_cw = 0.5341
62. R_ccw30ass: R_ccw30 => R_ccw31
   modifier: CheYP_ccw (raises the rate)
   rate = CheYP_ccw * R_ccw30 * (44 - 30) * kassR_cc
   with kassR_cc = 0.5341
63. R_cw31ass: R_cw31 => R_cw32
   modifier: CheYP_cw (raises the rate)
   rate = CheYP_cw * R_cw31 * (44 - 31) * kassR_cw
   with kassR_cw = 0.5341
64. R_ccw31ass: R_ccw31 => R_ccw32
   modifier: CheYP_ccw (raises the rate)
   rate = CheYP_ccw * R_ccw31 * (44 - 31) * kassR_cc
   with kassR_cc = 0.5341
65. R_cw32ass: R_cw32 => R_cw33
   modifier: CheYP_cw (raises the rate)
   rate = CheYP_cw * R_cw32 * (44 - 32) * kassR_cw
   with kassR_cw = 0.5341
66. R_ccw32ass: R_ccw32 => R_ccw33
   modifier: CheYP_ccw (raises the rate)
   rate = CheYP_ccw * R_ccw32 * (44 - 32) * kassR_cc
   with kassR_cc = 0.5341
67. R_cw33ass: R_cw33 => R_cw34
   modifier: CheYP_cw (raises the rate)
   rate = CheYP_cw * R_cw33 * (44 - 33) * kassR_cw
   with kassR_cw = 0.5341
68. R_ccw33ass: R_ccw33 => R_ccw34
   modifier: CheYP_ccw (raises the rate)
   rate = CheYP_ccw * R_ccw33 * (44 - 33) * kassR_cc
   with kassR_cc = 0.5341
69. R_cw34ass: R_cw34 => R_cw35
   modifier: CheYP_cw (raises the rate)
   rate = CheYP_cw * R_cw34 * (44 - 34) * kassR_cw
   with kassR_cw = 0.5341
70. R_ccw34ass: R_ccw34 => R_ccw35
   modifier: CheYP_ccw (raises the rate)
   rate = CheYP_ccw * R_ccw34 * (44 - 34) * kassR_cc
   with kassR_cc = 0.5341
71. R_cw35ass: R_cw35 => R_cw36
   modifier: CheYP_cw (raises the rate)
   rate = CheYP_cw * R_cw35 * (44 - 35) * kassR_cw
   with kassR_cw = 0.5341
72. R_ccw35ass: R_ccw35 => R_ccw36
   modifier: CheYP_ccw (raises the rate)
   rate = CheYP_ccw * R_ccw35 * (44 - 35) * kassR_cc
   with kassR_cc = 0.5341